pimagedine
Gallus gallus, Comparative Toxicogenomics Database, MeSH C004479

Effects on cell and tissue processes:
- pimagedine inhibits the reaction [Formaldehyde results in increased cell death], in Lymphocytes, Cell Line, Tumor (PMID 32876438)
